Gefitinib
Danio rerio, Comparative Toxicogenomics Database, MeSH D000077156

Gefitinib results in increased expression of mRNA:
- atf4a, bida, casp3a, casp9, ddit3, eif2ak3, ern1, mapk8b (PMID 33571620)

Gefitinib results in decreased expression of mRNA:
- casp8, xbp1 (PMID 33571620)

Gefitinib results in increased activity of protein:
- gpt (PMID 33571620)

Gefitinib affects the expression of mRNA:
- hspa5 (PMID 33571620)

Effects on cell and tissue processes:
- Gefitinib results in increased apoptotic process, in Liver (PMID 33571620)
- Gefitinib results in increased L-aspartate:2-oxoglutarate aminotransferase activity, in Body Regions (PMID 33571620)
- Gefitinib affects lipid catabolic process, in Body Regions (PMID 33571620)
- [Gefitinib affects lipid catabolic process] which results in increased abundance of Malondialdehyde, in Body Regions (PMID 33571620)
- Gefitinib results in decreased superoxide dismutase activity, in Body Regions (PMID 33571620)
